RHEA:43912: cholest-4-en-3-one + 2 reduced [2Fe-2S]-[ferredoxin] + O2 + 2 H(+) = (25R)-3-oxocholest-4-en-26-ol + 2 oxidized [2Fe-2S]-[ferredoxin] + H2O

Left side:
- cholest-4-en-3-one: CHEBI:16175; formula C27H44O, charge 0; SMILES CC(C)CCC[C@@H](C)[C@H]1CC[C@H]2[C@@H]3CCC4=CC(=O)CC[C@]4(C)[C@H]3CC[C@]12C
- O2 [dioxygen]: CHEBI:15379; formula O2, charge 0; SMILES O=O
- 2 x reduced [2Fe-2S]-[ferredoxin]: GENERIC:10001; reactive part [2Fe-2S](1+) (CHEBI:33738)
- 2 x H(+) [hydron]: CHEBI:15378; formula H, charge 1; SMILES [H+]
Right side:
- (25R)-3-oxocholest-4-en-26-ol [(25R)-26-hydroxycholest-4-en-3-one]: CHEBI:83861; formula C27H44O2, charge 0; SMILES C[C@@H](CO)CCC[C@@H](C)[C@H]1CC[C@H]2[C@@H]3CCC4=CC(=O)CC[C@]4(C)[C@H]3CC[C@]12C
- H2O [water]: CHEBI:15377; formula H2O, charge 0; SMILES O
- 2 x oxidized [2Fe-2S]-[ferredoxin]: GENERIC:10000; reactive part [2Fe-2S](2+) (CHEBI:33737)
Reaction SMILES (left to right): [H][C@@]12CCC3=CC(=O)CC[C@]3(C)[C@@]1([H])CC[C@@]1(C)[C@@]2([H])CC[C@]1([H])[C@H](C)CCCC(C)C.S1[Fe]S[Fe+]1.S1[Fe]S[Fe+]1.O=O.[H+].[H+]>>[H][C@@]12CC/C3=C/C(=O)CC[C@]3(C)[C@@]1([H])CC[C@@]1(C)[C@@]2([H])CC[C@]1([H])[C@H](C)CCC[C@@H](C)CO.S1[Fe+]S[Fe+]1.S1[Fe+]S[Fe+]1.[H]O[H]
Status: approved, chemically balanced.
Cross-references: MetaCyc RXN-17646; KEGG R11358
Comment: RHEA:43912 part of RHEA:49996

Enzymes curated in Swiss-Prot (2 proteins, 1 organisms):
- Mycobacterium tuberculosis (strain ATCC 25618 / H37Rv): cyp142, Steroid C26-monooxygenase (P9WPL5; physiological direction left-to-right; experimental; PMID:20843794); cyp124, Methyl-branched lipid omega-hydroxylase (P9WPP3; physiological direction left-to-right; experimental; PMID:20843794)

Literature: PMID:20843794, PMID:20889498, PMID:23489718
